Reaction: NADH + 3alpha,7alpha-dihydroxy-24-oxo-5beta-cholestanoyl CoA + ADP = (24R,25R)-3alpha,7alpha,24-trihydroxy-5beta-cholestan-26-oyl-CoA + NAD(+)
Not balanced or not checked.
Compounds:
- NADH (MNXM10; chebi:57945), C21H27N7O14P2, charge -2, SMILES NC(=O)C1=CN([C@@H]2O[C@H](COP(=O)([O-])OP(=O)([O-])OC[C@H]3O[C@@H](N4C=NC5=C4N=CN=C5N)[C@H](O)[C@@H]3O)[C@@H](O)[C@H]2O)C=CC1
- 3alpha,7alpha-dihydroxy-24-oxo-5beta-cholestanoyl CoA (MNXM1104147; metacycM:CPD-10591), C48H74N7O20P3S, charge -4, SMILES C[C@H](C(=O)CC[C@@H](C)[C@H]1CC[C@H]2[C@@H]3[C@H](O)C[C@@H]4C[C@H](O)CC[C@]4(C)[C@H]3CC[C@]12C)C(=O)SCCNC(=O)CCNC(=O)[C@H](O)C(C)(C)COP(=O)([O-])OP(=O)([O-])OC[C@H]1O[C@@H](N2C=NC3=C2N=CN=C3N)[C@H](O)[C@@H]1OP(=O)([O-])[O-]
- ADP (MNXM40333; chebi:456216), C10H12N5O10P2, charge -3, SMILES NC1=NC=NC2=C1N=CN2[C@@H]1O[C@H](COP(=O)([O-])OP(=O)([O-])[O-])[C@@H](O)[C@H]1O
- (24R,25R)-3alpha,7alpha,24-trihydroxy-5beta-cholestan-26-oyl-CoA (MNXM1104176; chebi:87702), C48H76N7O20P3S, charge -4, SMILES C[C@H](CC[C@@H](O)[C@@H](C)C(=O)SCCNC(=O)CCNC(=O)[C@H](O)C(C)(C)COP(=O)([O-])OP(=O)([O-])OC[C@H]1O[C@@H](N2C=NC3=C2N=CN=C3N)[C@H](O)[C@@H]1OP(=O)([O-])[O-])[C@H]1CC[C@H]2[C@@H]3[C@H](O)C[C@@H]4C[C@H](O)CC[C@]4(C)[C@H]3CC[C@]12C
- NAD(+) (MNXM8; chebi:57540), C21H26N7O14P2, charge -1, SMILES NC(=O)C1=CC=C[N+]([C@@H]2O[C@H](COP(=O)([O-])OP(=O)([O-])OC[C@H]3O[C@@H](N4C=NC5=C4N=CN=C5N)[C@H](O)[C@@H]3O)[C@@H](O)[C@H]2O)=C1

The same reaction in each source database:
- ModelSEED: NAD + 3alpha,7alpha,24-Trihydroxy-5beta-cholestanoyl-CoA = NADH + ADP + 3alpha,7alpha-Dihydroxy-5beta-24-oxocholestanoyl-CoA

Names: 3alpha,7alpha,24-trihydroxy-5beta-cholestanoyl-CoA:NAD+ oxidoreductase; R04810_c; 3-hydroxyacyl-CoA dehydrogenase
EC numbers: 1.1.1.35 (3-hydroxyacyl-CoA dehydrogenase)
Source identifiers: ModelSEED rxn31684
MetaNetX MNXR179995
